Organism: Homo sapiens
Source: PhosphoSitePlus regulatory sites

Modified sites with a known effect (1):
- S59 phosphorylation: VVGARRSsWRVISSI | domain 14-3-3 | function: molecular association, regulation; intracellular localization | protein binding: TNRC6A (induced) | note: localizes to P-bodies | PMID 21118956

Protein: YWHAG (tyrosine 3-monooxygenase/tryptophan 5-monooxygenase activation protein gamma)
Protein type: Adaptor/scaffold
UniProt: P61981
